One subsystem of iSFxv_1172, a genome-scale metabolic model of Shigella flexneri 2002017: 15 reactions and 8 genes.

1. Murein polymerizing transglycosylase
   2 Undecaprenyl-diphospho-N-acetylmuramoyl-(N-acetylglucosamine)-L-ala-D-glu-meso-2,6-diaminopimeloyl-D-ala-D-ala [cytosol] => 2 H+ [cytosol] + Two linked disacharide pentapeptide murein units (uncrosslinked, middle of chain) [periplasm] + 2 Undecaprenyl diphosphate [cytosol]
   Genes: (mrcA [SFxv_3725] and yceN [SFxv_1223]) or (mrcB [SFxv_0148] and yceN [SFxv_1223]) or (yceN [SFxv_1223] and pbpC [SFxv_2820])

2. Murein crosslinking transpeptidase 1A:(A2pm->D-ala) (periplasm)
   Two linked disacharide pentapeptide murein units (uncrosslinked, middle of chain) => D-Alanine + Two disacharide linked murein units, pentapeptide crosslinked tetrapeptide (A2pm->D-ala) (middle of chain)  (periplasm)
   Genes: ftsI [SFxv_0085] or mrdA [SFxv_0713] or mrcB [SFxv_0148] or mrcA [SFxv_3725]

3. Murein D,D-carboxypeptidase (murein5px4p) (periplasm), EC 3.4.16.4
   H2O + Two disacharide linked murein units, pentapeptide crosslinked tetrapeptide (A2pm->D-ala) (middle of chain) => D-Alanine + Two disacharide linked murein units, tetrapeptide corsslinked tetrapeptide (A2pm->D-ala) (middle of chain)  (periplasm)
   Genes: dacA [SFxv_0716] or dacB [SFxv_3535]

4. Murein L,D-carboxypeptidase (murein5px4p) (periplasm), EC 3.4.17.13
   H2O + Two disacharide linked murein units, pentapeptide crosslinked tetrapeptide (A2pm->D-ala) (middle of chain) => D-Alanyl-D-alanine + Two disacharide linked murein units, tripeptide crosslinked tetrapeptide (A2pm->D-ala) (middle of chain)  (periplasm)

5. Murein crosslinking transpeptidase 1B:(A2pm->A2pm) (periplasm)
   Two linked disacharide pentapeptide murein units (uncrosslinked, middle of chain) => D-Alanyl-D-alanine + Two disacharide linked murein units, pentapeptide corsslinked tripeptide (A2pm->A2pm) (middle of chain)  (periplasm)
   Genes: mrcB [SFxv_0148] or mrcA [SFxv_3725]

6. Murein L,D-carboxypeptidase (murein5px3p) (periplasm), EC 3.4.17.13
   H2O + Two disacharide linked murein units, pentapeptide corsslinked tripeptide (A2pm->A2pm) (middle of chain) => D-Alanyl-D-alanine + Two disacharide linked murein units, tripeptide crosslinked tripeptide (A2pm->A2pm) (middle of chain)  (periplasm)

7. Murein D,D-carboxypeptidase (murein5p5p) (periplasm), EC 3.4.16.4
   H2O + Two linked disacharide pentapeptide murein units (uncrosslinked, middle of chain) => D-Alanine + Two linked disacharide pentapeptide and tetrapeptide murein units (uncrosslinked, middle of chain)  (periplasm)
   Genes: dacA [SFxv_0716] or dacB [SFxv_3535]

8. Murein D,D-carboxypeptidase (murein5p4p) (periplasm), EC 3.4.16.4
   H2O + Two linked disacharide pentapeptide and tetrapeptide murein units (uncrosslinked, middle of chain) => D-Alanine + Two linked disacharide tetrapeptide murein units (uncrosslinked, middle of chain)  (periplasm)
   Genes: dacA [SFxv_0716] or dacB [SFxv_3535]

9. Murein L,D-carboxypeptidase (murein4p4p) (periplasm), EC 3.4.17.13
   H2O + Two linked disacharide tetrapeptide murein units (uncrosslinked, middle of chain) => D-Alanine + Two linked disacharide tetrapeptide and tripeptide murein units (uncrosslinked, middle of chain)  (periplasm)

10. Murein L,D-carboxypeptidase (murein4p3p) (periplasm), EC 3.4.17.13
   H2O + Two linked disacharide tetrapeptide and tripeptide murein units (uncrosslinked, middle of chain) => D-Alanine + Two linked disacharide tripeptide murein units (uncrosslinked, middle of chain)  (periplasm)

11. Murein L,D-carboxypeptidase (murein5p5p) (periplasm), EC 3.4.17.13
   H2O + Two linked disacharide pentapeptide murein units (uncrosslinked, middle of chain) => D-Alanyl-D-alanine + Two linked disacharide pentapeptide and tripeptide murein units (uncrosslinked, middle of chain)  (periplasm)

12. Murein D,D-carboxypeptidase (murein5p3p) (periplasm), EC 3.4.16.4
   H2O + Two linked disacharide pentapeptide and tripeptide murein units (uncrosslinked, middle of chain) => D-Alanine + Two linked disacharide tetrapeptide and tripeptide murein units (uncrosslinked, middle of chain)  (periplasm)
   Genes: dacA [SFxv_0716] or dacB [SFxv_3535]

13. Murein polymerizing transglycosylase 2 (three linked units)
   Two linked disacharide pentapeptide murein units (uncrosslinked, middle of chain) [periplasm] + Undecaprenyl-diphospho-N-acetylmuramoyl-(N-acetylglucosamine)-L-ala-D-glu-meso-2,6-diaminopimeloyl-D-ala-D-ala [cytosol] => H+ [cytosol] + Three linked disacharide pentapeptide murein units (uncrosslinked, middle of chain) [periplasm] + Undecaprenyl diphosphate [cytosol]
   Genes: (mrcA [SFxv_3725] and yceN [SFxv_1223]) or (mrcB [SFxv_0148] and yceN [SFxv_1223]) or (yceN [SFxv_1223] and pbpC [SFxv_2820])

14. Murein crosslinking transpeptidase 1A:(A2pm->D-ala) (periplasm)
   Three linked disacharide pentapeptide murein units (uncrosslinked, middle of chain) => 2 D-Alanine + Three disacharide linked murein units (pentapeptide crosslinked tetrapeptide (A2pm->D-ala) tetrapeptide corsslinked tetrapeptide (A2pm->D-ala)) (middle of chain)  (periplasm)
   Genes: ftsI [SFxv_0085] or mrdA [SFxv_0713] or mrcA [SFxv_3725] or mrcB [SFxv_0148]

15. Murein D,D-carboxypeptidase (murein5px4px4p) (periplasm), EC 3.4.16.4
   H2O + Three disacharide linked murein units (pentapeptide crosslinked tetrapeptide (A2pm->D-ala) tetrapeptide corsslinked tetrapeptide (A2pm->D-ala)) (middle of chain) => D-Alanine + Three disacharide linked murein units (tetrapeptide crosslinked tetrapeptide (A2pm->D-ala) & tetrapeptide corsslinked tetrapeptide (A2pm->D-ala)) (middle of chain)  (periplasm)
   Genes: dacA [SFxv_0716] or dacB [SFxv_3535]

Genes: ftsI, mrdA, mrcB, mrcA, dacA, dacB, yceN, pbpC

Subsystem: Murein Biosynthesis